A compound

Properties
- Formula: C9H18N2O5
- Exact mass: 234.1216
- Mol weight: 234.2496

This compound is 2,6-Diamino-7-hydroxy-azelaic acid.
KEGG compound C12025

Cross-references
- PubChem: 14182
- ChEBI: 29468
- NIKKAJI: J2.780.046G
